amperozide
Homo sapiens, Comparative Toxicogenomics Database, MeSH C049058

Interactions in context:
- amperozide inhibits the reaction [KCNH2 protein results in increased transport of Thallium] (PMID 19583963)
